Relations of Homo sapiens CSRNP2 in Comparative Toxicogenomics Database, through Pathway Commons

CSRNP2 is affected by 2-methylcholine [PMID 21179406]; Enterolactone [PMID 19167446]; Licochalcone B [PMID 33647349]; Mercury [PMID 19937285]; Resveratrol [PMID 19167446]; Zinc deficiency [PMID 18593933]; aflatoxin B1 [PMID 21641981]; all-trans-retinoic acid [PMID 23724009]; aristolochic acid A [PMID 33212167]; benzene [PMID 19162166]; benzo[a]pyrene [PMID 21632981, 27901495]; calcitriol [PMID 16002434]; coumestrol [PMID 19167446]; cyclosporin A [PMID 20106945, 25562108]; disodium selenite [PMID 18175754]; doxorubicin [PMID 29803840]; ethyl methanesulfonate [PMID 23649840]; formaldehyde [PMID 23649840]; methyl methanesulfonate [PMID 23649840, 26011545]; naphthoquinone [PMID 23811387]; nickel atom [PMID 25583101]; paracetamol [PMID 21420995, 22230336, 29067470, 33387578]; perfluorononanoic acid [PMID 32588087]; progesterone [PMID 18037150]; sodium arsenite [PMID 28595984, 34032870].
CSRNP2 is affected by sunitinib [PMID 31533062]; temozolomide [PMID 31758290]; trichostatin A [PMID 28542535]; valproic acid [PMID 25979313].